MNXR184257: reaction in the MetaNetX namespace

Reaction: Chitodextrins (MNXM736543) [side 1] = Chitodextrins (MNXM736543) [side 2]
Mass and charge balanced. Transport between compartments.
Compounds:
- Chitodextrins (MNXM736543; seedM:cpd26711), C32H52N4O21*2, charge 0, SMILES [*]O[C@@H]1O[C@H](CO)[C@@H](O[C@@H]2O[C@H](CO)[C@@H](O[C@@H]3O[C@H](CO)[C@@H](O[C@@H]4O[C@H](CO)[C@@H](O[*])[C@H](O)[C@H]4NC(C)=O)[C@H](O)[C@H]3NC(C)=O)[C@H](O)[C@H]2NC(C)=O)[C@H](O)[C@H]1NC(C)=O

The same reaction in each source database:
- ModelSEED rxn41804: Chitodextrins [outside] = Chitodextrins [inside]
